Compound: L-Valine
KEGG compound C00183
Also called: 2-Amino-3-methylbutyric acid

## Properties
- Formula: C5H11NO2
- Exact mass: 117.0790
- Mol weight: 117.15

## Reactions
- L-Valine + NADP+ + H2O <=> 3-Methyl-2-oxobutanoic acid + Ammonia + NADPH + H+ (R01212, EC 1.4.1.8)
- L-Valine + 2-Oxoglutarate <=> 3-Methyl-2-oxobutanoic acid + L-Glutamate (R01214, EC 2.6.1.42, 2.6.1.6)
- L-Valine + Pyruvate <=> 3-Methyl-2-oxobutanoic acid + L-Alanine (R01215, EC 2.6.1.66)
- L-Valine + H2O + NAD+ <=> 3-Methyl-2-oxobutanoic acid + Ammonia + NADH + H+ (R01434, EC 1.4.1.23, 1.4.1.9)
- L-Valine <=> 2-Methylpropanamine + CO2 (R01437, EC 4.1.1.14)
- L-Valine + (S)-3-Methyl-2-oxopentanoic acid <=> 3-Methyl-2-oxobutanoic acid + L-Isoleucine (R02200, EC 2.6.1.32)
- ATP + L-Valine + tRNA(Val) <=> AMP + Diphosphate + L-Valyl-tRNA(Val) (R03665, EC 6.1.1.9)
- L-2-Aminoadipate + L-Valine + L-Cysteine + 3 ATP + H2O <=> delta-(L-2-Aminoadipyl)-L-cysteinyl-D-valine + 3 AMP + 3 Diphosphate (R04870, EC 6.3.2.26)
- L-Valine + 2 Oxygen + 2 [Reduced NADPH---hemoprotein reductase] <=> (E)-2-Methylpropanal oxime + 2 [Oxidized NADPH---hemoprotein reductase] + CO2 + 3 H2O (R08663, EC 1.14.14.38)
- L-Valine + Oxygen + [Reduced NADPH---hemoprotein reductase] <=> N-Hydroxy-L-valine + [Oxidized NADPH---hemoprotein reductase] + H2O (R10031, EC 1.14.14.38, 1.14.14.39)
- ATP + N(beta)-Epoxysuccinamoyl-DAP + L-Valine <=> ADP + Orthophosphate + N(beta)-Epoxysuccinamoyl-DAP-Val (R10941, EC 6.3.2.47)
- ATP + 3-{[(2E)-4-Amino-4-oxobut-2-enoyl]amino}-L-alanine + L-Valine <=> ADP + Orthophosphate + Dapdiamide A (R10942, EC 6.3.2.47)
- L-Arginine + L-Valine <=> N-Amidino-L-valine + L-Ornithine (R13429, EC 2.1.4.4)

## Pathways
- Valine, leucine and isoleucine degradation (map00280)
- Valine, leucine and isoleucine biosynthesis (map00290)
- Penicillin and cephalosporin biosynthesis (map00311)
- Cyanoamino acid metabolism (map00460)
- Pantothenate and CoA biosynthesis (map00770)
- Aminoacyl-tRNA biosynthesis (map00970)
- Biosynthesis of plant secondary metabolites (map01060)
- Biosynthesis of alkaloids derived from shikimate pathway (map01063)
- Metabolic pathways (map01100)
- Biosynthesis of secondary metabolites (map01110)
- 2-Oxocarboxylic acid metabolism (map01210)
- Biosynthesis of amino acids (map01230)
- Biosynthesis of cofactors (map01240)
- ABC transporters (map02010)
- Protein digestion and absorption (map04974)
- Mineral absorption (map04978)
- Central carbon metabolism in cancer (map05230)

## Modules
- Valine/isoleucine biosynthesis, pyruvate => valine / 2-oxobutanoate => isoleucine (M00019)
- Pantothenate biosynthesis, valine/L-aspartate => pantothenate (M00119)
- Penicillin biosynthesis, aminoadipate + cycteine + valine => penicillin (M00672)
- Cephamycin C biosynthesis, aminoadipate + cycteine + valine => cephamycin C (M00673)

## Networks
- Valine, leucine and isoleucine degradation (nt06024)

## Classification
- Compounds with biological roles > Peptides > Amino acids > Common amino acids

## Comment
- Same as: D00039

## Cross-references
- CAS: 72-18-4
- PubChem: 3483
- ChEBI: 16414
- KNApSAcK: C00001398
- PDB-CCD: VAL[PDBj]
- J-GLOBAL: J9.179K
